Prkab1 (MGI:MGI:1336167)
GO-CAM causal activity model. Organism: Mus musculus.

Annotated activities:
- Prkab1 has AMP-activated protein kinase activity [author statement supported by traceable reference: PMID 10098881]
- Prkab1 acts causally upstream of or within nail development [mutant phenotype: PMID 25340873]
- Prkab1 has protein binding; occurs in skeletal musculature [physical interaction: PMID 15886229]
Other statements:
- Prkab1 (located in nucleus) [direct assay: PMID 10098881]